Pyridoxal 5'-phosphate salvage in Xanthomonas campestris pv. campestris (strain 8004)

Class: Cofactor metabolism

Sub-pathway: pyridoxal 5'-phosphate from pyridoxamine 5'-phosphate
Step 1 of 1: Pyridoxine/pyridoxamine 5'-phosphate oxidase, gene pdxH (XC_1270), UniProt Q4UX84, EC 1.4.3.5
  pyridoxamine 5'-phosphate + O2 + H2O = pyridoxal 5'-phosphate + H2O2 + NH4(+) [RHEA:15817]
  pyridoxine 5'-phosphate + O2 = pyridoxal 5'-phosphate + H2O2 [RHEA:15149]
  Cofactors: FMN
  Evidence for the pathway: by sequence model

Sub-pathway: pyridoxal 5'-phosphate from pyridoxine 5'-phosphate
Step 1 of 1: Pyridoxine/pyridoxamine 5'-phosphate oxidase, gene pdxH (XC_1270), UniProt Q4UX84, EC 1.4.3.5
  pyridoxamine 5'-phosphate + O2 + H2O = pyridoxal 5'-phosphate + H2O2 + NH4(+) [RHEA:15817]
  pyridoxine 5'-phosphate + O2 = pyridoxal 5'-phosphate + H2O2 [RHEA:15149]
  Cofactors: FMN
  Function: Catalyzes the oxidation of either pyridoxine 5'-phosphate (PNP) or pyridoxamine 5'-phosphate (PMP) into pyridoxal 5'-phosphate (PLP).
  Evidence for the pathway: by sequence model
